Eaf1 (MGI:MGI:1921677)
GO-CAM causal activity model. Organism: Mus musculus.

Annotated activities:
- Eaf1 acts causally upstream of or within positive regulation of transcription by RNA polymerase II [GO_REF:0000008]
- Eaf1 has transcription factor binding [GO_REF:0000008]
Other statements:
- Eaf1 (located in nucleus) [GO_REF:0000008]